1-O-hexadecyl-2-hexadecanoyl-sn-glycero-3-phosphocholine (cpd40325) in ModelSEED biochemistry

formula C40H82NO7P, charge 0; SMILES CCCCCCCCCCCCCCCCOC[C@H](COP(=O)([O-])OCC[N+](C)(C)C)OC(=O)CCCCCCCCCCCCCCC; InChIKey WOTHHEHCEYHCFE-LDLOPFEMSA-N

Synonyms: (2R)-3-(hexadecyloxy)-2-(hexadecanoyloxy)propyl 2-(trimethylazaniumyl)ethyl phosphate; 1-O-hexadecyl-2-O-hexadecanoyl-sn-glycero-3-phosphocholine; 1-O-hexadecyl-2-O-palmitoyl-sn-glycero-3-phosphocholine; 1-hexadecyl-2-palmitoyl-sn-glycero-3-phosphocholine; PC(O-16:0/16:0)

ChEBI 72744

Formed in:
- Palmitoyl-CoA + 1-O-hexadecyl-sn-glycero-3-phosphocholine <=> CoA + 1-O-hexadecyl-2-hexadecanoyl-sn-glycero-3-phosphocholine (rxn50729)
- 1-Palmitoylglycerophosphocholine + 1-O-hexadecyl-sn-glycero-3-phosphocholine <=> Glycerophosphocholine + 1-O-hexadecyl-2-hexadecanoyl-sn-glycero-3-phosphocholine (rxn55509)
- 1-16:0-lysoPE + 1-O-hexadecyl-sn-glycero-3-phosphocholine <=> Glycerophosphoethanolamine + 1-O-hexadecyl-2-hexadecanoyl-sn-glycero-3-phosphocholine (rxn55528)